Kinetic measurements of one enzymatic reaction
Archaeoglobus fulgidus: Cu+-exporting ATPase (EC 7.2.2.8), copA (O29777). Source: Characterization of a thermophilic P-type Ag+/Cu+-ATPase from the extremophile Archaeoglobus fulgidus (PMID 11756450).
  forward direction; rate law Michaelis-Menten; recombinant; pH 6.1, 75 °C; Km(Cu+) 2.1e-06 ± 3e-07 M, concentration(unknown compound) 0.01 mg/ml, Vmax 1.028e-06 ± 2.778e-08 mol s^-1 g^-1, concentration(ATP) 0.003 M, concentration(Cu+) 0 to 0.0002 M
Archaeoglobus fulgidus: Cu+-exporting ATPase (EC 7.2.2.8), copA (O29777). Source: Functional roles of metal binding domains of the Archaeoglobus fulgidus Cu(+)-ATPase CopA (PMID 12974640).
  forward direction; rate law Michaelis-Menten; recombinant; pH 6.1, 75 °C; concentration(unknown compound) 0.01 mg/ml, concentration(Cu+) 0 to 5e-05 M, Vmax 2.778e-06 to 3.056e-06 mol s^-1 g^-1, concentration(ATP) 0.003 M, Km(Cu+) 2.9e-06 ± 7e-07 M
  forward direction
Enterococcus hirae: Cu+-exporting ATPase (EC 7.2.2.8), copA (P32113). Source: Purification and functional analysis of the copper ATPase CopA of Enterococcus hirae (PMID 11162579).
  forward direction; rate law Michaelis-Menten; recombinant; pH 6.25, 37 °C; Vmax 2.5e-06 mol s^-1 g^-1, Km(ATP) 0.0002 M, concentration(ATP) 0 to 0.002 M
Enterococcus hirae: Cu2+-exporting ATPase (EC 7.2.2.9).
  forward direction; rate law Michaelis-Menten; pH 6.5, 37 °C; concentration(Cu+) 5e-08 to 1e-05 M, concentration(unknown compound) 0.1 mg/ml, concentration(ATP) 0.0005 M, Km(Cu+) 1e-06 M, Vmax 1.167e-09 mol s^-1 g^-1
  forward direction; pH 6.5, 37 °C; concentration(unknown compound) 0.1 mg/ml, Km(ATP) 1e-05 M
Escherichia coli: Cu+-exporting ATPase (EC 7.2.2.8), copA (Q59385). Source: Biochemical characterization of CopA, the Escherichia coli Cu(I)-translocating P-type ATPase (PMID 12351646).
  forward direction; activated by Cu2+; rate law Michaelis-Menten; recombinant; pH 6.8, 22 °C; concentration(Cu2+) 0 to 5e-05 M, Km(Cu2+) 1.5e-06 ± 5e-07 M, concentration(ATP) 5e-05 M
  forward direction; activated by Cu2+
  forward direction; activated by Cu2+; rate law Michaelis-Menten; recombinant; pH 6.8, 37 °C; Km(ATP) 0.00052 ± 5e-05 M, Vmax 3.167e-06 ± 1e-06 mol s^-1 g^-1, concentration(Cu2+) 1e-05 M, concentration(ATP) 0 to 0.0045 M
Homo sapiens: Cu+-exporting ATPase (EC 7.2.2.8), ATP7A (Q04656). Source: Functional analysis of the N-terminal CXXC metal-binding motifs in the human Menkes copper-transporting P-type ATPase expressed in cultured mammalian cells (PMID 10419525).
  forward direction; rate law Michaelis-Menten; recombinant; pH 6.8, 37 °C; concentration(unknown compound) 0.05 mg/ml, concentration(Cu+) 0 to 6e-06 M, concentration(ATP) 0.005 M, Vmax 1.917e-08 ± 5.5e-09 mol s^-1 g^-1, Km(Cu+) 4e-06 ± 2.3e-06 M
  forward direction

Reaction: Cu+ + ATP + H2O <-> Cu+ + ADP + Phosphate (SABIO-RK)